Menaquinone biosynthesis in Caulobacter sp. (strain K31)

Class: Quinol/quinone metabolism

Sub-pathway: menaquinol from 1,4-dihydroxy-2-naphthoate
Step 2 of 2: Ubiquinone/menaquinone biosynthesis C-methyltransferase UbiE, gene ubiE (Caul_5074), UniProt B0T7D0, EC 2.1.1.163, 2.1.1.201
  a 2-demethylmenaquinol + S-adenosyl-L-methionine = a menaquinol + S-adenosyl-L-homocysteine + H(+) [RHEA:42640]
  a 2-methoxy-6-(all-trans-polyprenyl)benzene-1,4-diol + S-adenosyl-L-methionine = a 5-methoxy-2-methyl-3-(all-trans-polyprenyl)benzene-1,4-diol + S-adenosyl-L-homocysteine + H(+) [RHEA:28286]
  Evidence for the pathway: by sequence model
